Ets2: innate immunity interactions
Curated in InnateDB. Organism: Mus musculus.

Tal1 interacts with Ets2 (physical association; Ets2 dna). chromatin immunoprecipitation assay, hematopoietic progenitor cell, hematopoietic cell line, PMID 19346495